MNXR202722: reaction in the MetaNetX namespace

Reaction: UDP-N-acetyl-alpha-D-galactosamine + a neolactoside IV(3)-alpha-NeuGc-nLc4Cer(d18:1(4E)) = UDP + a neolactoside IV(4)-beta-GalNAc-IV(3)-alpha-NeuGc-nLc4Cer(d18:1(4E))
Not balanced or not checked.
Compounds:
- UDP-N-acetyl-alpha-D-galactosamine (MNXM1100890; chebi:67138), C17H25N3O17P2, charge -2, SMILES CC(=O)N[C@H]1[C@@H](OP(=O)([O-])OP(=O)([O-])OC[C@H]2O[C@@H](N3C=CC(=O)NC3=O)[C@H](O)[C@@H]2O)O[C@H](CO)[C@H](O)[C@@H]1O
- a neolactoside IV(3)-alpha-NeuGc-nLc4Cer(d18:1(4E)) (MNXM41565; chebi:144603), C56H95N3O32*, charge -1, SMILES [*]C(=O)N[C@@H](CO[C@@H]1O[C@H](CO)[C@@H](O[C@@H]2O[C@H](CO)[C@H](O)[C@H](O[C@@H]3O[C@H](CO)[C@@H](O[C@@H]4O[C@H](CO)[C@H](O)[C@H](O[C@]5(C(=O)[O-])C[C@H](O)[C@@H](NC(=O)CO)[C@H]([C@H](O)[C@H](O)CO)O5)[C@H]4O)[C@H](O)[C@H]3NC(C)=O)[C@H]2O)[C@H](O)[C@H]1O)[C@H](O)/C=C/CCCCCCCCCCCCC
- UDP (MNXM1102128; chebi:58223), C9H11N2O12P2, charge -3, SMILES O=C1C=CN([C@@H]2O[C@H](COP(=O)([O-])OP(=O)([O-])[O-])[C@@H](O)[C@H]2O)C(=O)N1
- a neolactoside IV(4)-beta-GalNAc-IV(3)-alpha-NeuGc-nLc4Cer(d18:1(4E)) (MNXM1561297; chebi:197446), C64H108N4O37*, charge -1, SMILES [*]C(=O)N[C@@H](CO[C@@H]1O[C@H](CO)[C@@H](O[C@@H]2O[C@H](CO)[C@H](O)[C@H](O[C@@H]3O[C@H](CO)[C@@H](O[C@@H]4O[C@H](CO)[C@H](O[C@@H]5O[C@H](CO)[C@H](O)[C@H](O)[C@H]5NC(C)=O)[C@H](O[C@]5(C(=O)[O-])C[C@H](O)[C@@H](NC(=O)CO)[C@H]([C@H](O)[C@H](O)CO)O5)[C@H]4O)[C@H](O)[C@H]3NC(C)=O)[C@H]2O)[C@H](O)[C@H]1O)[C@H](O)/C=C/CCCCCCCCCCCCC

The same reaction in each source database:
- Rhea 77719: a neolactoside IV(3)-alpha-NeuGc-nLc4Cer(d18:1(4E)) + UDP-N-acetyl-alpha-D-galactosamine = a neolactoside IV(4)-beta-GalNAc-IV(3)-alpha-NeuGc-nLc4Cer(d18:1(4E)) + UDP + H(+)
